EPO receptor signaling
Organism: Canis familiaris. WikiPathways WP1112.
This pathway was inferred from Homo sapiens pathway WP581(r22574)] with a 100% conversion rate.
Classified as: erythropoietin signaling pathway

The erythropoietin receptor is a 66 kDa peptide and is a member of the cytokine receptor family. The receptor is tyrosine phosphorylated upon binding by erythropoietin and associates with and activates the tyrosine kinase, JAK2, which activates different intracellular pathways including: Ras/MAP kinase, phosphatidylinositol 3-kinase and STAT transcription factors. The stimulated erythropoietin receptor appears to have a role in erythroid cell survival. Defects in the erythropoietin receptor may produce erythroleukemia and familial erythrocytosis. Source: Wikipedia

This pathway is based on ScienceSlides.

Interactions (the order is not curated; it follows the arrows of the diagram):
1. EPO -> EPOR
2. PTPRU -| JAK2
3. JAK2 -> P; P (2xSTAT1 complex)
4. P (GRB2:RAF1:SOS1:IRS2:JAK2:IRS1:RASA1 complex) -> MAP2K1
5. P -> P; P (STAT5B:STAT5A complex)
6. SOCS1:CISH complex -| JAK2
7. P -> P; P (2xSTAT3 complex)

Genes and proteins (26): EPOR, JAK2, SRC, PIK3CG, GRB2, EPO, SHC1, PDK1, STAT1, LOC486758, MAP2K1, MAP2K2, AKT1, MAPK1, SOCS1, STAT5B, CISH, STAT5A, STAT3, PTPRC, PTPRU, RAF1, SOS1, IRS2, IRS1, RASA1

References:
- Lacombe C et al. (1999) The molecular biology of erythropoietin. Nephrol Dial Transplant. PMID 10334664
- Zhu Y et al. . PMID 9371269